1-(2-cyano-3,12-dioxooleana-1,9-dien-28-oyl) imidazole
Homo sapiens, Comparative Toxicogenomics Database, MeSH C472829

1-(2-cyano-3,12-dioxooleana-1,9-dien-28-oyl) imidazole results in increased expression of mRNA:
- AKR1C1, AKR1C3, NQO1 (PMID 31746589)
- GCLC (PMID 27178040)

1-(2-cyano-3,12-dioxooleana-1,9-dien-28-oyl) imidazole results in decreased expression of protein:
- AR (PMID 19805354)

1-(2-cyano-3,12-dioxooleana-1,9-dien-28-oyl) imidazole results in decreased secretion of protein:
- IL6 (PMID 15070698)

1-(2-cyano-3,12-dioxooleana-1,9-dien-28-oyl) imidazole results in increased activity of protein:
- NFE2L2 (PMID 30244016)

1-(2-cyano-3,12-dioxooleana-1,9-dien-28-oyl) imidazole results in increased expression of protein:
- NFE2L2 (PMID 31746589)

Interactions in context:
- [Bortezomib co-treated with 1-(2-cyano-3,12-dioxooleana-1,9-dien-28-oyl) imidazole] results in increased activity of CASP3 protein (PMID 15070698)
- [Bortezomib co-treated with 1-(2-cyano-3,12-dioxooleana-1,9-dien-28-oyl) imidazole] results in increased activity of CASP8 protein (PMID 15070698)
- [Bortezomib co-treated with 1-(2-cyano-3,12-dioxooleana-1,9-dien-28-oyl) imidazole] results in increased activity of CASP9 protein (PMID 15070698)
- [Bortezomib co-treated with 1-(2-cyano-3,12-dioxooleana-1,9-dien-28-oyl) imidazole] results in decreased localization of DIABLO protein (PMID 15070698)
- 1-(2-cyano-3,12-dioxooleana-1,9-dien-28-oyl) imidazole results in increased expression of and affects the localization of KEAP1 protein (PMID 27178040)
- 1-(2-cyano-3,12-dioxooleana-1,9-dien-28-oyl) imidazole results in increased expression of and affects the localization of NFE2L2 protein (PMID 27178040)

Effects on cell and tissue processes:
- [1-(2-cyano-3,12-dioxooleana-1,9-dien-28-oyl) imidazole co-treated with Bortezomib] inhibits the reaction [BCL2 protein results in decreased apoptotic process], in Blood, Cell Line, Tumor (PMID 15070698)
- [1-(2-cyano-3,12-dioxooleana-1,9-dien-28-oyl) imidazole co-treated with Bortezomib] results in increased apoptotic process, in Blood, Tumor Cells, Cultured (PMID 15070698)
- 1-(2-cyano-3,12-dioxooleana-1,9-dien-28-oyl) imidazole results in increased apoptotic process, in Cell Line, Tumor, Pancreas (PMID 16118208)
- 1-(2-cyano-3,12-dioxooleana-1,9-dien-28-oyl) imidazole results in increased apoptotic process, in Blood, Cell Line, Tumor (PMID 15070698)
- 1-(2-cyano-3,12-dioxooleana-1,9-dien-28-oyl) imidazole results in increased apoptotic process, in Bone Marrow, Stromal Cells (PMID 15070698)
- 1-(2-cyano-3,12-dioxooleana-1,9-dien-28-oyl) imidazole results in increased apoptotic process, in Cells, Cultured (PMID 15746941)
- Arsenic Trioxide promotes the reaction [1-(2-cyano-3,12-dioxooleana-1,9-dien-28-oyl) imidazole results in increased apoptotic process], in Cells, Cultured (PMID 15746941)
- Bortezomib promotes the reaction [1-(2-cyano-3,12-dioxooleana-1,9-dien-28-oyl) imidazole results in increased apoptotic process], in Blood, Cell Line, Tumor (PMID 15070698)
- Dithiothreitol inhibits the reaction [1-(2-cyano-3,12-dioxooleana-1,9-dien-28-oyl) imidazole results in increased apoptotic process], in Cell Line, Tumor, Pancreas (PMID 16118208)
- Glutathione inhibits the reaction [1-(2-cyano-3,12-dioxooleana-1,9-dien-28-oyl) imidazole results in increased apoptotic process], in Cell Line, Tumor, Pancreas (PMID 16118208)
- Mercaptoethanol inhibits the reaction [1-(2-cyano-3,12-dioxooleana-1,9-dien-28-oyl) imidazole results in increased apoptotic process], in Cell Line, Tumor, Pancreas (PMID 16118208)
- 1-(2-cyano-3,12-dioxooleana-1,9-dien-28-oyl) imidazole results in decreased cell population proliferation, in Cell Line, Tumor, Pancreas (PMID 16118208)
- 1-(2-cyano-3,12-dioxooleana-1,9-dien-28-oyl) imidazole results in decreased regulation of mitochondrial membrane potential, in Cell Line, Tumor, Pancreas (PMID 16118208)
- [Bortezomib co-treated with 1-(2-cyano-3,12-dioxooleana-1,9-dien-28-oyl) imidazole] results in decreased regulation of mitochondrial membrane potential, in Blood, Cell Line, Tumor (PMID 15070698)
- Dithiothreitol inhibits the reaction [1-(2-cyano-3,12-dioxooleana-1,9-dien-28-oyl) imidazole results in increased regulation of mitochondrial membrane potential], in Cell Line, Tumor, Pancreas (PMID 16118208)
- Glutathione inhibits the reaction [1-(2-cyano-3,12-dioxooleana-1,9-dien-28-oyl) imidazole results in increased regulation of mitochondrial membrane potential], in Cell Line, Tumor, Pancreas (PMID 16118208)
- Mercaptoethanol inhibits the reaction [1-(2-cyano-3,12-dioxooleana-1,9-dien-28-oyl) imidazole results in increased regulation of mitochondrial membrane potential], in Cell Line, Tumor, Pancreas (PMID 16118208)
